Possible Homo sapiens genes, matched automatically to the figure's text: FAR1, CGA, MTG1, CORT, SSTR2, STK24

Caption: Yeast pheromone response pathway as a heterologous expression system. The pheromone receptor Ste2 activates the Gα subunit Gpa1 in yeast and promotes the release of the Gβ Ste4 and Gγ Ste18 subunits from the heterotrimeric G protein complex, which in turn activates the PAK kinase Ste20 and downstream MAPK cascade, Ste11, Ste7, and Fus3. The activation of transcription factor Ste12 promotes mating. To use this signaling pathway as a heterologous expression system, the RGS protein Sst2 and the cyclin-dependent kinase inhibitor Far1 are deleted to optimize signal output. The promoter of the pheromone inducible gene FUS1 is fused to a reporter gene, commonly HIS3 or lacZ, to quantitatively measure the pheromone response signal. Also the pheromone receptors Ste2 and Ste3 are deleted to eliminate signal interference by endogenous receptors.
Paper: Magnificent seven: roles of G protein-coupled receptors in extracellular sensing in fungi. Chaoyang Xue, et al. FEMS Microbiol Rev. ;32(6):1010-1032. PMC2998294, F4
Pathway figure: Yeast pheromone response pathway as a heterologous expression system
